MNXR146784: Sedoheptulose 1,7-bisphosphate D-glyceraldehyde-3-phosphate-lyase

Reaction: D-erythrose 4-phosphate (MNXM258) + dihydroxyacetone phosphate (MNXM77) = D-sedoheptulose 1,7-bisphosphate (MNXM507505)
Mass and charge balanced.
EC numbers: 4.1.2; 4.1.2.-; 4.1.2.13 (fructose-bisphosphate aldolase)

The same reaction in each source database:
- BiGG FBA3 (Sedoheptulose 1,7-bisphosphate D-glyceraldehyde-3-phosphate-lyase): Dihydroxyacetone phosphate + D-Erythrose 4-phosphate = Sedoheptulose 1,7-bisphosphate
- BiGG FBA3hi (Sedoheptulose 1,7-bisphosphate D-glyceraldehyde-3-phosphate-lyase): Sedoheptulose 1,7-bisphosphate = Dihydroxyacetone phosphate + D-Erythrose 4-phosphate
- BiGG r0407 (Sedoheptulose 1,7-bisphosphate D-glyceraldehyde-3-phosphate-lyase Carbon fixation): Dihydroxyacetone phosphate + D-Erythrose 4-phosphate = Sedoheptulose 1,7-bisphosphate(4-)
- KEGG R01829 (sedoheptulose 1,7-bisphosphate D-glyceraldehyde-3-phosphate-lyase): Sedoheptulose 1,7-bisphosphate <=> Glycerone phosphate + D-Erythrose 4-phosphate
- MetaCyc SEDOBISALDOL-RXN: D-sedoheptulose 1,7-bisphosphate <=> glycerone phosphate + D-erythrose 4-phosphate
- Rhea 30167: D-erythrose 4-phosphate + dihydroxyacetone phosphate = D-sedoheptulose 1,7-bisphosphate
- SABIO-RK 45: Sedoheptulose 1,7-bisphosphate = Glycerone phosphate + D-Erythrose 4-phosphate
- ModelSEED rxn01334 (Sedoheptulose 1,7-bisphosphate D-glyceraldehyde-3-phosphate-lyase; R01829; sedoheptulose 1,7-bisphosphate D-glyceraldehyde-3-phosphate-lyase): Sedoheptulose 1,7-bisphosphate = Glycerone-phosphate + D-Erythrose4-phosphate
- ModelSEED rxn28981 (SEDOBISALDOL-RXN.d; Sedoheptulose 1,7-bisphosphate D-glyceraldehyde-3-phosphate-lyase; sedoheptulose 1,7-bisphosphate D-glyceraldehyde-3-phosphate-lyase): Glycerone-phosphate + D-Erythrose4-phosphate = Sedoheptulose 1,7-bisphosphate
- ModelSEED rxn31868 (Sedoheptulose 1,7-bisphosphate D-glyceraldehyde-3-phosphate-lyase; rxn1529_m; sedoheptulose 1,7-bisphosphate D-glyceraldehyde-3-phosphate-lyase): Glycerone-phosphate + D-Erythrose4-phosphate = Sedoheptulose 1,7-bisphosphate
- VMH FBA3: Sedoheptulose 1,7-bisphosphate => Dihydroxyacetone phosphate + D-Erythrose 4-phosphate
- VMH r0407: sedoheptulose 1,7-bisphosphate(4-) => Dihydroxyacetone phosphate + D-Erythrose 4-phosphate
